Curated chemical-gene interactions, Comparative Toxicogenomics Database
Organism: Atrachya menetriesi

The compound results in increased phosphorylation of protein:
- MAPK1, MAPK3 (PMID 17056058)

Compound: Mercury (MeSH D008628)
